a 1,N(6)-etheno-2'-deoxyadenosine in double-stranded DNA + H2O = 1,N(6)-ethenoadenine + a 2'-deoxyribose 5'-monophosphate in double-stranded DNA
Rhea reaction RHEA:83567

Left side:
- a 1,N(6)-etheno-2'-deoxyadenosine in double-stranded DNA: GENERIC:17903; reactive part 1,N(6)-etheno-dAMP residue (CHEBI:189583)
- H2O [water]: CHEBI:15377; formula H2O, charge 0; SMILES O
Right side:
- 1,N(6)-ethenoadenine [3H-imidazo[2,1-i]purine]: CHEBI:42173; formula C7H5N5, charge 0; SMILES c1cn2cnc3[nH]cnc3c2n1
- a 2'-deoxyribose 5'-monophosphate in double-stranded DNA: GENERIC:14231; reactive part a 2'-deoxyribose 5'-monophosphate residue (CHEBI:139095)
Reaction SMILES (left to right): *O[C@H]1C[C@H](N2C=NC3=C2N=CN2/C=C\N=C\32)O[C@@H]1COP(*)(=O)[O-].[H]O[H]>>C1=NC2=C(N=CN2)/C2=N/C=C\N12.*O[C@H]1CC(O)O[C@@H]1COP(*)(=O)[O-]
Status: approved, chemically balanced.

Literature: PMID:8302827, PMID:8565126, PMID:8110764
